Adenosine-GDP-cobinamide
KEGG compound C06510
Also called: Adenosylcobinamide-GDP

## Properties
* Formula: C68H97CoN21O21P2
* Exact mass: 1664.5975
* Mol weight: 1665.51

## Reactions
* Adenosyl cobinamide phosphate + GTP <=> Adenosine-GDP-cobinamide + Diphosphate (R05222, EC 2.7.7.62)
* Cobamide coenzyme + GMP <=> Adenosine-GDP-cobinamide + alpha-Ribazole (R05223, EC 2.7.8.26)
* Adenosine-GDP-cobinamide + N1-(5-Phospho-alpha-D-ribosyl)-5,6-dimethylbenzimidazole <=> GMP + Adenosylcobalamin 5'-phosphate (R11174, EC 2.7.8.26)

## Pathways
* Porphyrin metabolism (map00860)
* Metabolic pathways (map01100)
* Biosynthesis of cofactors (map01240)

## Modules
* Cobalamin biosynthesis, cobyrinate a,c-diamide => cobalamin (M00122)

## Cross-references
* PubChem: 8741
* ChEBI: 2479
